Organism: Bacillus cereus (strain ZK / E33L)

Member: 7-cyano-7-deazaguanine synthase, gene queC (BCE33L1232), UniProt Q63E31, EC 6.3.4.20
  7-carboxy-7-carbaguanine + NH4(+) + 2 ATP => 7-cyano-7-carbaguanine + 2 AMP + 2 diphosphate + 2 H(+) [RHEA:27982]
  7-carboxy-7-carbaguanine + ATP + H(+) => 7-carboxyadenylyl-7-carbaguanine + diphosphate [RHEA:85175]
  7-carboxyadenylyl-7-carbaguanine + NH4(+) => 7-amido-7-carbaguanine + AMP + 2 H(+) [RHEA:85179]
  7-amido-7-carbaguanine + ATP => 7-iminomethyladenylyl-7-carbaguanine + diphosphate [RHEA:85183]
  7-iminomethyladenylyl-7-carbaguanine => 7-cyano-7-carbaguanine + AMP + H(+) [RHEA:85187]
  Cofactors: Zn(2+)
  Function: Catalyzes the ATP-dependent conversion of 7-carboxy-7-deazaguanine (CDG) to 7-cyano-7-deazaguanine (preQ(0)).
  Evidence for the pathway: by sequence model

Pathway: 7-cyano-7-deazaguanine biosynthesis (purine metabolism) in Bacillus cereus (strain ZK / E33L).
